Possible Homo sapiens genes, matched automatically to the figure's text: SMAD2, SMAD3, E2F4, SMAD4, MDM2, SKA2, BUB1, BUB3, PCNA, CDK2, F2, CDC6, MYT1, SKP2, CDH1, E2F1, CDC7, ORC2, ORC3

Caption: Visualization of the quantity of genes differentially regulated by γ-tocotrienol (GT3) and α-tocopherol (aTOC) using the KEGG cell cycle pathway. α-tocopherol (aTOC) (5 μM) only affects the gene expression of 1 gene, APC/C. γ-tocotrienol (GT3) (5 μM) induces changes in gene expression of APC/C and various other genes. Dark gray: genes regulated by both aTOC and GT3. Light gray: genes only regulated by GT3. Genes were considered differentially regulated at P < 0.001
Paper: Mechanisms underlying the radioprotective properties of γ-tocotrienol: comparative gene expression profiling in tocol-treated endothelial cells. Maaike Berbée, et al. Genes Nutr. 2012 Jan;7(1):75-81. PMC3250525, Fig. 3
Pathway figure: Visualization of the quantity of genes differentially regulated by Gamma-tocotrienol (GT3) and Alpha-tocopherol (aTOC) using the KEGG cell cycle pathway
